Reaction: octadecanoyl-CoA + 1,2-Diacyl-sn-glycerol (1-hexadecanoyl,2-(11Z)-octadecenoyl, 16:0/18:1(11Z)) = CoA + Triacylglycerol (16:0/18:1(11Z)/18:0)
Not balanced or not checked.
Compounds:
- octadecanoyl-CoA (MNXM1104352; chebi:57394), C39H66N7O17P3S, charge -4, SMILES CCCCCCCCCCCCCCCCCC(=O)SCCNC(=O)CCNC(=O)[C@H](O)C(C)(C)COP(=O)([O-])OP(=O)([O-])OC[C@H]1O[C@@H](N2C=NC3=C2N=CN=C3N)[C@H](O)[C@@H]1OP(=O)([O-])[O-]
- 1,2-Diacyl-sn-glycerol (1-hexadecanoyl,2-(11Z)-octadecenoyl, 16:0/18:1(11Z)) (MNXM145578; biggM:12dgr16018111Z)
- CoA (MNXM727276; chebi:57287), C21H32N7O16P3S, charge -4, SMILES CC(C)(COP(=O)([O-])OP(=O)([O-])OC[C@H]1O[C@@H](N2C=NC3=C2N=CN=C3N)[C@H](O)[C@@H]1OP(=O)([O-])[O-])[C@@H](O)C(=O)NCCC(=O)NCCS
- Triacylglycerol (16:0/18:1(11Z)/18:0) (MNXM728885; biggM:tag16018111Z180)

The same reaction in each source database:
- BiGG: Coenzyme A + Triacylglycerol (16:0/18:1(11Z)/18:0) = 1,2-Diacyl-sn-glycerol (1-hexadecanoyl,2-(11Z)-octadecenoyl, 16:0/18:1(11Z)) + Octadecanoyl-coa

Names: Acyl-CoA: diacylglycerol acyltransferase (18:0)

Source identifiers: BiGG ACOADAGAT16018111Z180
MetaNetX MNXR137998
